PMID:26624618 mouse
Organism: Mus musculus
Type: Gene Ontology causal activity model
Gene products: Mybl1, Trim33

Activities:
1. activity of Trim33 [mutant phenotype: PMID 26624618]
   part of: gene expression [PMID 26624618]

2. promoter-specific chromatin binding, enabled by Trim33 [direct assay: PMID 26624618]
   occurs in: testis [PMID 26624618]

3. promoter-specific chromatin binding, enabled by Mybl1 [direct assay: PMID 26624618]
   occurs in: testis [PMID 26624618]

4. ubiquitin protein ligase activity, enabled by Trim33 [direct assay: PMID 26624618]